Caption: Schematic diagram of experimental design. (A) CPB rat model. (B) Experimental protocol in CPB rat model. CPB, cardiopulmonary bypass.
Paper: α7 nicotinic acetylcholine receptor agonist inhibits the damage of rat hippocampal neurons by TLR4/Myd88/NF-κB signaling pathway during cardiopulmonary bypass. Keyan Chen, et al. Mol Med Rep. 2017 Oct;16(4):4770-4776. PMC5647028, F1
Pathway figure: Schematic diagram of experimental design
